Caption: Mechanistic proposal for the catalytic cycles of SnoN and SnoK. Generation of the high-valent iron-oxo species is likely to be identical in the two enzymes (black outline). In the carbocyclization reaction by SnoK (inner circle, gray outline), two hydrogen atoms H5′′ and H2 (purple) are sequentially abstracted from the substrate 5. In the stereoinversion reaction by SnoN (outer circle, purple outline), an external source of electrons is most likely required to complete the reaction cycle after abstraction of the H4′′ (purple) atom. Two primary substrates 2 are converted for each α-KG.
Paper: Divergent non-heme iron enzymes in the nogalamycin biosynthetic pathway. Vilja Siitonen, et al. Proc Natl Acad Sci U S A. 2016 May 10;113(19):5251-5256. PMC4868444, Fig. 4
Pathway figure: Mechanistic proposal for the catalytic cycles of SnoN and SnoK
